Class: G protein-coupled receptor

Ligands:
1. Endogenous: 2-arachidonoylglycerol (agonist, partial agonist; pKi 5.8-6.8; human; PMID 7605349, 9721036)
2. Endogenous: anandamide (agonist, partial agonist; pKi 5.7-6.4; human; PMID 7565624, 8819477, 7605349)
3. Approved drug: Δ9-tetrahydrocannabinol (agonist, partial agonist; pKi 7.1-7.5; human; PMID 7565624, 8819477, 9379442, 8626625)
4. Approved drug: nabilone (agonist, non-selective; pKi 8.2; human; PMID 21885167)
5. (E)-beta-caryophyllene (agonist; pKi 6.8; human; PMID 30096653)
6. (E)-beta-caryophyllene (agonist; pEC50 5.7; human; PMID 30096653)
7. AM1241 (agonist, selective; pKi 8.1; human; PMID 16894349)
8. AM1710 (agonist; pKi 8.2; mouse; PMID 18038967)
9. AM2201 (agonist; pKi 8.6; mouse)
10. AM2201 (agonist; pEC50 7.2; human; PMID 25921407)
11. AM7499 (agonist; pKi 8.5; human; PMID 27367336)
12. AM7499 (agonist; pKi 10.0; mouse; PMID 27367336)
13. AZD1940 (agonist; pKi 9.1; human; PMID 30583970)
14. BAY-593074 (agonist, partial agonist; pKi 7.3; human; PMID 15140913)
15. BMS-202 (agonist; pEC50 6.9; human; PMID 25921407)
16. CB-13 (agonist, non-selective; pKi 7.7; human; PMID 22284817)
17. CP55940 (agonist, full agonist; pKi 8.6-9.2; human; PMID 7565624, 8819477, 10188977)
18. GW405833 (agonist, partial agonist, selective; pEC50 7.0; human; PMID 23711022)
19. GW842166 (agonist; pEC50 7.0; rat; PMID 17084082)
20. GW842166 (agonist; pEC50 7.2; human; PMID 17084082)
21. HU-210 (agonist, full agonist; pKi 9.3-9.8; human; PMID 7565624, 8819477, 9379442)
22. JWH-018 (agonist, full agonist; pKi 8.5; human; PMID 10525107)
23. JWH-133 (agonist, full agonist, selective; pKi 8.5; human; PMID 10658595, 11060760)
24. L-759,633 (agonist, full agonist, selective; pKi 7.7-8.2; human; PMID 10188977)
25. L-759,656 (agonist, full agonist, selective; pKi 7.7-7.9; human; PMID 10188977)
26. LY2828360 (agonist; pKi 7.4; rat; PMID 23795771)
27. LY2828360 (agonist, selective; pEC50 7.7; human; PMID 23795771)
28. LY2828360 (agonist; pKi 7.4; human; PMID 23795771)
29. MDMB-Fubinaca (agonist; pKi 9.9; human; PMID 29963207)
30. Sch.336 (agonist, inverse agonist, selective; pKi 9.4; human; PMID 15664857)
31. Sch.336 (agonist, inverse agonist, selective; pKi 8.7; human; PMID 16258021)
32. VCE-004.3 (agonist; pKi 6.7; human; PMID 30033591)
33. WIN55212-2 (agonist, full agonist; pKi 8.4-9.6; human; PMID 7565624, 8819477, 8679694)
34. [3H]CP55940 (agonist, full agonist; pKd 8.1-9.7; human; PMID 7565624, 8819477, 8679694, 8636122, 7689702, 8647116)
35. [3H]HU-243 (agonist, full agonist; pKd 10.2; human; PMID 7498464)
36. [3H]WIN55212-2 (agonist, full agonist; pKd 8.4-8.7; human; PMID 7689702, 7651369)
37. cannabinor (agonist; pKi 7.8; human; PMID 20207474)
38. cannabinor (agonist; pEC50 7.8; human; PMID 20207474)
39. cannabinor (agonist; pKi 7.9; rat; PMID 20207474)
40. lenabasum (agonist, non-selective; pKi 6.8; human; PMID 23865723, 9379442)
41. olorinab (agonist, full agonist, selective; pEC50 8.2; human; PMID 29259753)
42. olorinab (agonist, full agonist, selective; pEC50 8.1; rat; PMID 29259753)
43. onternabez (agonist, full agonist, selective; pKi 7.6; human; PMID 10588688)
44. phenylacetylrinvanil (agonist; pKi 6.5; human; PMID 15356216)
45. taranabant (agonist; pKi 6.5; human; PMID 19520572)
46. vicasinabin (agonist, selective; pEC50 8.9; human)
47. compound C2 [PMID: 29990428] (allosteric modulator, positive; human; PMID 29990428)
48. pepcan-12 (allosteric modulator, positive; pKi 7.3; human; PMID 28842619)
49. AM-630 (antagonist, selective; pKi 7.5; human; PMID 10188977)
50. AM10257 (antagonist; pKi 10.1; human; PMID 30639103)
51. PSB-CB5 (antagonist; pKi 5.4; human; PMID 29902723)
52. SR144528 (antagonist, selective; pKi 8.3-9.2; human; PMID 10188977, 9454810)
53. TM38837 (antagonist; pIC50 6.2; human; PMID 20652930)
54. ibipinabant (antagonist; pKi 5.1; human; PMID 14736243)
55. surinabant (antagonist; pKi 6.3; human; PMID 15131245)

Target: CB2 receptor
Family: Cannabinoid receptors
Genes: human CNR2; mouse Cnr2; rat Cnr2